Curated chemical-gene interactions, Comparative Toxicogenomics Database
Organism: Homo sapiens

The compound affects the folding of protein:
- SNCA (PMID 33997868)

Interactions in context:
- the compound inhibits the reaction [IYD protein results in increased metabolism of Monoiodotyrosine] (PMID 33352258)
- the compound inhibits the reaction [SNCA protein binds to and affects the polymerization of SNCA protein] (PMID 33997868)

Effects on cell and tissue processes:
- the compound results in decreased amyloid fibril formation (PMID 33997868)

Compound: Fast Green FCF (MeSH C007704)
